Organism: Salmonella newport (strain SL254)

Sub-pathway: N-acetyl-alpha-D-glucosamine 1-phosphate from alpha-D-glucosamine 6-phosphate (route II)
Step 2 of 2: Bifunctional protein GlmU, gene glmU (SNSL254_A4143), UniProt B4SYC8, EC 2.7.7.23, 2.3.1.157
  alpha-D-glucosamine 1-phosphate + acetyl-CoA = N-acetyl-alpha-D-glucosamine 1-phosphate + CoA + H(+) [RHEA:13725]
  N-acetyl-alpha-D-glucosamine 1-phosphate + UTP + H(+) = UDP-N-acetyl-alpha-D-glucosamine + diphosphate [RHEA:13509]
  Cofactors: Mg(2+)
  Location: Cytoplasm
  Function: Catalyzes the last two sequential reactions in the de novo biosynthetic pathway for UDP-N-acetylglucosamine (UDP-GlcNAc). The C-terminal domain catalyzes the transfer of acetyl group from acetyl coenzyme A to glucosamine-1-phosphate (GlcN-1-P) to produce N-acetylglucosamine-1-phosphate (GlcNAc-1-P), which is converted into UDP-GlcNAc by the transfer of uridine 5-monophosphate (from uridine 5-triphosphate), a reaction catalyzed by the N-terminal domain.
  Evidence for the pathway: by sequence model

Sub-pathway: UDP-N-acetyl-alpha-D-glucosamine from N-acetyl-alpha-D-glucosamine 1-phosphate
Step 1 of 1: Bifunctional protein GlmU, gene glmU (SNSL254_A4143), UniProt B4SYC8, EC 2.7.7.23, 2.3.1.157
  alpha-D-glucosamine 1-phosphate + acetyl-CoA = N-acetyl-alpha-D-glucosamine 1-phosphate + CoA + H(+) [RHEA:13725]
  N-acetyl-alpha-D-glucosamine 1-phosphate + UTP + H(+) = UDP-N-acetyl-alpha-D-glucosamine + diphosphate [RHEA:13509]
  Cofactors: Mg(2+)
  Location: Cytoplasm
  Evidence for the pathway: by sequence model

Pathway: UDP-N-acetyl-alpha-D-glucosamine biosynthesis (nucleotide-sugar biosynthesis) in Salmonella newport (strain SL254).
